Bismuth subsalicylate (JAN/USP)
KEGG drug D00728
Also called: Pepto-bismol (TN)

Properties:
  Formula: C7H5BiO4
  Exact mass: 361.9992
  Mol weight: 362.09

Efficacy:
  Antacid, Antidiarrheal, Anti-ulcerative

Class:
  Gastrointestinal agent
  DG01975  Agents for peptic ulcer
  DG01954  Antacid

Classification:
  Risk category of Japanese OTC drugs > Second-class OTC drugs > Inorganic and organic chemicals > Bismuth subsalicylate
  Drug groups > Gastrointestinal agent > DG01975  Agents for peptic ulcer > DG01954  Antacid

Comment:
  Same as: C07870

Cross-references:
  CAS: 14882-18-9
  PubChem: 7847793
  ChEBI: 261649
  J-GLOBAL: J792.026A
